A drug

## Properties
* Formula: C19H17F2N3O5
* Exact mass: 405.1136
* Mol weight: 405.35

## Efficacy
* Antiviral, HIV integrase inhibitor

## Targets
* HIV-1 integrase

## Pathways of the targets
* Viral genome structure (ko03230)
* Viral replication (ko03240)
* Viral life cycle - HIV-1 (ko03250)

## Metabolism
* Enzyme: UGT1A1; UGT1A9

## Class
* Antiviral
* DG03107  Anti-HIV agent
* DG03135  HIV integrase inhibitor
* Metabolizing enzyme substrate
* DG02924  UGT substrate
* DG03183  UGT1A1 substrate
* DG03188  UGT1A9 substrate

This drug is Cabotegravir (JAN/USAN/INN).
KEGG drug D10548
Also called: Vocabria (TN); Apretude (TN)

## Classification
* Anatomical Therapeutic Chemical (ATC) classification > J ANTIINFECTIVES FOR SYSTEMIC USE > J05 ANTIVIRALS FOR SYSTEMIC USE > J05A DIRECT ACTING ANTIVIRALS > J05AJ Integrase inhibitors > J05AJ04 Cabotegravir
* USP drug classification > Antivirals > Anti-HIV Agents, Integrase Inhibitors (INSTI) > Cabotegravir
* Therapeutic category of drugs in Japan > 6  Agents against pathologic organisms and parasites > 62  Chemotherapeutics > 625  Antivirals > 6250  Antivirals
* Drug groups > Antiviral > DG03107  Anti-HIV agent > DG03135  HIV integrase inhibitor > DG01628  Cabotegravir
* Drug groups > Metabolizing enzyme substrate > DG02924  UGT substrate > DG03183  UGT1A1 substrate > DG01628  Cabotegravir
* Drug groups > Metabolizing enzyme substrate > DG02924  UGT substrate > DG03188  UGT1A9 substrate > DG01628  Cabotegravir
* Drug classes > Antiviral > DG03107  Anti-HIV agent
* Antimicrobials > Antivirals > Genome replication inhibitor > HIV integrase inhibitor
* New drug approvals in Europe [br08329.html] > European public assessment reports (EPAR) authorised medicine
* New drug approvals in Japan [br08318.html] > Drugs with new active ingredients
* New drug approvals in the USA, Europe and Japan [br08328.html] > Approval dates by FDA, EMA and PMDA
* Drug metabolizing enzymes and transporters [br08309.html] > Drug metabolizing enzymes

## Comment
* Therapeutic category: 6250
* ATC code: J05AJ04
* Chemical structure group: DG01628
* Product (DG01628): D10548<JP/US> D10549<JP/US>
* Product (mixture): D11966<US>

## Cross-references
* CAS: 1051375-10-0
* PubChem: 254741510
